Organism: Homo sapiens
Source: CollecTRI2
Regulator class: DNA-binding transcription factor
Content: signed links from curated resources and from text mining of abstracts (ExTRI2); counts in brackets are statements of an increase or a decrease

Activated targets (35):
- IL17A (interleukin 17A): ExTRI2; PMID 35321971
- PDGFB (platelet derived growth factor subunit B): ExTRI2; PMID 38164176
- BCL2 (BCL2 apoptosis regulator): ExTRI2; PMID 33891954
- HAS2 (hyaluronan synthase 2): ExTRI2 (3 up, 0 down); PMID 33892667
- CDKN1A (cyclin dependent kinase inhibitor 1A): ExTRI2, SIGNOR (9 up, 0 down); PMID 14729953, 37401095, 22448906, 30838725, 36566916, 37734194, 22936656, 30706161 and 2 more
- FABP7 (fatty acid binding protein 7): ExTRI2, GEREDB (2 up, 0 down); PMID 20580711
- PRKCZ (protein kinase C zeta): ExTRI2 (3 up, 0 down); PMID 37342904
- MAP2 (microtubule associated protein 2): ExTRI2; PMID 20580711
- PPARG (peroxisome proliferator activated receptor gamma): ExTRI2; PMID 26424016
- DLG3 (discs large MAGUK scaffold protein 3): ExTRI2; PMID 32430335
- NTRK2 (neurotrophic receptor tyrosine kinase 2): ExTRI2; PMID 17553693
- IL6 (interleukin 6): ExTRI2 (13 up, 0 down); PMID 30598636, 37342904, 37025783, 35321971, 16339272
- GDNF (glial cell derived neurotrophic factor): ExTRI2; PMID 31296795
- TLR4 (toll like receptor 4): ExTRI2 (3 up, 0 down); PMID 37554278
- TP53 (tumor protein p53): ExTRI2; PMID 37734194
- ASL (argininosuccinate lyase): ExTRI2 (2 up, 0 down); PMID 31018905
- MMP3 (matrix metallopeptidase 3): ExTRI2; PMID 35321971
- TUBB3 (tubulin beta 3 class III): ExTRI2; PMID 34380908
- MLIP (muscular LMNA interacting protein): ExTRI2; PMID 15964824
- PTK2 (protein tyrosine kinase 2): ExTRI2 (3 up, 0 down); PMID 37554278
- CDKN1B (cyclin dependent kinase inhibitor 1B): ExTRI2 (2 up, 0 down); PMID 15964824
- MMP13 (matrix metallopeptidase 13): ExTRI2; PMID 35321971
- RELA (RELA proto-oncogene, NF-kB subunit): ExTRI2; PMID 37342904
- OMP (olfactory marker protein): ExTRI2; PMID 17123745
- S100A1 (S100 calcium binding protein A1): ExTRI2; PMID 27826105
- CLOCK (clock circadian regulator): ExTRI2; PMID 36207723
- BDNF (brain derived neurotrophic factor): ExTRI2 (2 up, 1 down); PMID 31296795, 33969678, 32536035
- NTRK1 (neurotrophic receptor tyrosine kinase 1): ExTRI2, GEREDB, NTNU Curated (11 up, 0 down); PMID 15937222, 17011544, 20580711, 28884027
- NGF (nerve growth factor): ExTRI2, NTNU Curated (2 up, 1 down); PMID 20580711, 28884027, 31296795, 33969678
- AKT1 (AKT serine/threonine kinase 1): ExTRI2; PMID 33891954
- HDAC4 (histone deacetylase 4): ExTRI2 (2 up, 0 down); PMID 35439761
- VPS35 (VPS35 retromer complex component): ExTRI2; PMID 33858520
- MMP1 (matrix metallopeptidase 1): ExTRI2; PMID 35321971
- NCOR1 (nuclear receptor corepressor 1): ExTRI2; PMID 35439761
- IL1B (interleukin 1 beta): ExTRI2; PMID 35321971

Repressed targets (12):
- ADIPOQ (adiponectin, C1Q and collagen domain containing): ExTRI2 (0 up, 3 down); PMID 16339272, 17164435
- ANTXR1 (ANTXR cell adhesion molecule 1): ExTRI2 (1 up, 1 down); PMID 34285576, 34377029, 36504760
- BAX (BCL2 associated X, apoptosis regulator): ExTRI2 (0 up, 3 down); PMID 33891954, 34380908
- CASP3 (caspase 3): ExTRI2 (1 up, 1 down); PMID 34380908
- CCND1 (cyclin D1): ExTRI2; PMID 11336497
- CNTF (ciliary neurotrophic factor): ExTRI2 (1 up, 1 down); PMID 31296795, 33969678
- HK2 (hexokinase 2): ExTRI2, GEREDB (0 up, 2 down); PMID 16339272
- HMOX1 (heme oxygenase 1): ExTRI2; PMID 35419025
- INS (insulin): ExTRI2, GEREDB (0 up, 2 down); PMID 16339272
- KCNJ11 (potassium inwardly rectifying channel subfamily J member 11): ExTRI2; PMID 16339272
- LEP (leptin): ExTRI2; PMID 16339272
- PDX1 (pancreatic and duodenal homeobox 1): ExTRI2; PMID 16339272

Targets with no sign in the literature, given a positive sign by the database's default rules (9):
- GAP43 (growth associated protein 43): ExTRI2; PMID 28884027
- SLC13A4 (solute carrier family 13 member 4): ExTRI2, TRRUST, NTNU Curated; PMID 23485456
- CORT (cortistatin): ExTRI2; PMID 28884027
- SNAI1 (snail family transcriptional repressor 1): ExTRI2; PMID 28454392
- PFKL (phosphofructokinase, liver type): ExTRI2; PMID 36810848
- CCDC85C (coiled-coil domain containing 85C): ExTRI2; PMID 33858520
- TRPV1 (transient receptor potential cation channel subfamily V member 1): ExTRI2; PMID 31582966
- RAC3 (Rac family small GTPase 3): ExTRI2; PMID 37401095
- HBB (hemoglobin subunit beta): ExTRI2; PMID 9774444

Regulator: KLF7 (KLF transcription factor 7)
